L-arginine biosynthesis in Haloquadratum walsbyi (strain DSM 16790 / HBSQ001)

Class: Amino-acid biosynthesis

Member: Putative [LysW]-L-2-aminoadipate/[LysW]-L-glutamate phosphate reductase, gene lysY (HQ_3715A), UniProt Q18E32, EC 1.2.1.103, 1.2.1.106
  [amino-group carrier protein]-C-terminal-N-(1-carboxy-5-oxopentan-1-yl)-L-glutamine + phosphate + NADP(+) = [amino-group carrier protein]-C-terminal-N-(1-carboxy-5-phosphooxy-5-oxopentan-1-yl)-L-glutamine + NADPH + H(+) [RHEA:41948]
  [amino-group carrier protein]-C-terminal-gamma-(L-glutamyl-5-semialdehyde)-L-glutamate + phosphate + NADP(+) = [amino-group carrier protein]-C-terminal-gamma-(5-phospho-L-glutamyl)-L-glutamate + NADPH + H(+) [RHEA:52668]
  Location: Cytoplasm
  Evidence for the pathway: by sequence model

Sub-pathway: L-arginine from L-ornithine and carbamoyl phosphate
Step 2 of 3: Argininosuccinate synthase, gene argG (HQ_3711A), UniProt Q18E36, EC 6.3.4.5
  L-citrulline + L-aspartate + ATP = 2-(N(omega)-L-arginino)succinate + AMP + diphosphate + H(+) [RHEA:10932]
  Location: Cytoplasm
  Evidence for the pathway: by sequence model
